Organism: Salmonella typhimurium (strain LT2 / SGSC1412 / ATCC 700720)

Member: Putative colanic acid biosynthesis glycosyltransferase WcaL, gene wcaL (STM2100), UniProt P26388, EC 2.4.-.-
Member: Colanic acid biosynthesis protein WcaM, gene wcaM (STM2099), UniProt P26389

Pathway: slime polysaccharide biosynthesis (slime biogenesis) in Salmonella typhimurium (strain LT2 / SGSC1412 / ATCC 700720).
